Candidate Homo sapiens genes, from OCR of the figure and alias matching: CAV1, PPP4C, SLC38A5, H1-2, RAB8A, MAP2K1

Caption: DFT‐calculated free energy profile (B3LYP/DGDZVP, THF continuum solvent) for the oxidative addition of CH3I to Pd(PPh3)2. Two pathways were considered: a concerted transition state (TS1, 137 kJ mol−1) and a heterolytic SN2‐type transition state (TS2, 78 kJ mol−1). The heterolytic pathway is energetically favored and leads directly to the tri‐coordinated cationic intermediate [Pd(Me)(PPh3)2]⁺ (red box), in agreement with experimental observations. Subsequent equilibria with cis‐ and trans‐[Pd(Me)(I)(PPh3)2] isomers are predicted to occur via low‐energy barriers
Paper: One‐Pot Base‐Free Suzuki‐Miyaura [11C]Methylation: Kinetic and Mechanistic Insights. Oscar Moreno, et al. Chemistry. 2025 Nov 29;32(1). PMC12759168, F4
Pathway figure: DFT‐calculated free energy profile (B3LYP/DGDZVP, THF continuum solvent) for the oxidative addition of CH3I to Pd(PPh3)2
